A compound

## Properties
Formula: C11H17NO3
Exact mass: 211.1208
Mol weight: 211.26

The compound described above: Metaproterenol
KEGG compound C07144
Also called: Orciprenaline

## Comment
Same as: D08300

## Cross-references
CAS: 586-06-1
PubChem: 9353
ChEBI: 6792 82719
NIKKAJI: J6.736I
